Pathway: IMP biosynthesis via de novo pathway
Organism: Phenylobacterium zucineum (strain HLK1)

Class: Purine metabolism

Sub-pathway: 5-amino-1-(5-phospho-D-ribosyl)imidazole-4-carboxamide from 5-amino-1-(5-phospho-D-ribosyl)imidazole-4-carboxylate
Step 1 of 2: Phosphoribosylaminoimidazole-succinocarboxamide synthase, gene purC (PHZ_c1016), UniProt B4RHH0, EC 6.3.2.6
  5-amino-1-(5-phospho-D-ribosyl)imidazole-4-carboxylate + L-aspartate + ATP = (2S)-2-[5-amino-1-(5-phospho-beta-D-ribosyl)imidazole-4-carboxamido]succinate + ADP + phosphate + 2 H(+) [RHEA:22628]
  Evidence for the pathway: by sequence model

Sub-pathway: N(1)-(5-phospho-D-ribosyl)glycinamide from 5-phospho-alpha-D-ribose 1-diphosphate
Step 2 of 2: Phosphoribosylamine--glycine ligase, gene purD (PHZ_c0508), UniProt B4REI0, EC 6.3.4.13
  5-phospho-beta-D-ribosylamine + glycine + ATP = N(1)-(5-phospho-beta-D-ribosyl)glycinamide + ADP + phosphate + H(+) [RHEA:17453]
  Cofactors: Mg(2+), Mn(2+)
  Evidence for the pathway: by sequence model
